One subsystem of OptFlux repository model iAbaylyiV4, a genome-scale metabolic model of Acinetobacter baylyi ADP1: 22 reactions and 18 genes.
The model file names no subsystems; reactions are grouped by the subsystem or pathway that their identifiers have in BiGG, VMH, KEGG or MetaCyc, so a group may be only a fragment of its pathway.

1. adp reductase
   reduced thioredoxin + adp → oxidized thioredoxin + dadp + h2o  (cytosol)
   Genes: ACIAD_RS03320 and ACIAD_RS03315

2. dadp kinase
   dadp + atp ⇌ datp + adp  (cytosol)
   Genes: ndk

3. gdp reductase
   gdp + reduced thioredoxin ⇌ oxidized thioredoxin + h2o + dgdp  (cytosol)
   Genes: ACIAD_RS03320 and ACIAD_RS03315

4. dgdp kinase
   atp + dgdp ⇌ adp + dgtp  (cytosol)
   Genes: ndk

5. imp dehydrogenase
   nad + imp + h2o ⇌ nadh + xanthosine-5-phosphate  (cytosol)
   Genes: guaB

6. gmp synthase (glutamine-hydrolysing)
   l-glutamine + h2o + atp + xanthosine-5-phosphate ⇌ amp + l-glutamate + pyrophosphate + gmp  (cytosol)
   Genes: guaA

7. gmp kinase
   gmp + atp ⇌ gdp + adp  (cytosol)
   Genes: gmk

8. amidophosphoribosyltransferase
   l-glutamine + prpp + h2o → 5-phosphoribosylamine + l-glutamate + pyrophosphate  (cytosol)
   Genes: purF

9. phosphoribosylamine--glycine ligase
   5-phosphoribosylamine + glycine + atp → phosphate + 5-phospho-ribosyl-glycineamide + adp  (cytosol)
   Genes: purD

10. phosphoribosylglycinamide formyltransferase 2
   5-phospho-ribosyl-glycineamide + formate + atp → phosphate + 5'-phosphoribosyl-n-formylglycineamide + adp  (cytosol)
   Genes: purT

11. phosphoribosylformylglycinamidine synthase
   l-glutamine + 5'-phosphoribosyl-n-formylglycineamide + h2o + atp → phosphate + 5-phosphoribosyl-n-formylglycineamidine + l-glutamate + adp  (cytosol)
   Genes: purL

12. phosphoribosylformylglycinamidine cyclo-ligase
   5-phosphoribosyl-n-formylglycineamidine + atp → phosphate + 5'-phosphoribosyl-5-aminoimidazole + adp  (cytosol)
   Genes: purM

13. phosphoribosylaminoimidazole carboxylase, atpase subunit
   5'-phosphoribosyl-5-aminoimidazole + co2 + h2o + atp → phosphate + n5-carboxyaminoimidazole ribonucleotide + adp  (cytosol)
   Genes: ACIAD_RS16545

14. phosphoribosylaminoimidazole carboxylase, mutase subunit
   n5-carboxyaminoimidazole ribonucleotide → phosphoribosyl-carboxy-aminoimidazole  (cytosol)
   Genes: purE

15. phosphoribosylaminoimidazole-succinocarboxamide synthase
   phosphoribosyl-carboxy-aminoimidazole + l-aspartate + atp → phosphate + 5'-phosphoribosyl-4-(n-succinocarboxamide)-5-aminoimidazole + adp  (cytosol)
   Genes: purC

16. adenylosuccinate lyase
   5'-phosphoribosyl-4-(n-succinocarboxamide)-5-aminoimidazole ⇌ fumarate + aicar  (cytosol)
   Genes: purB

17. phosphoribosylaminoimidazolecarboxamide formyltransferase
   aicar + 10-formyl-thf → phosphoribosyl-formamido-carboxamide + thf  (cytosol)
   Genes: purH

18. imp cyclohydrolase
   imp + h2o ⇌ phosphoribosyl-formamido-carboxamide  (cytosol)
   Genes: purH

19. adenylosuccinate lyase
   adenylo-succinate ⇌ fumarate + amp  (cytosol)
   Genes: purB

20. adenylosuccinate synthase
   gtp + l-aspartate + imp ⇌ phosphate + gdp + adenylo-succinate  (cytosol)
   Genes: ACIAD_RS05785

21. gdp kinase
   gdp + atp ⇌ gtp + adp  (cytosol)
   Genes: ndk

22. adenylate kinase
   amp + atp ⇌ 2 adp  (cytosol)
   Genes: adk

Subsystem: superpathway of purine nucleotides de novo biosynthesis II